DMKH2-6 (cpd23248) in ModelSEED biochemistry

formula C40H56O2, charge 0, mass 568.0; SMILES CC(C)=CCC/C(C)=C/CC/C(C)=C/CC/C(C)=C/CC/C(C)=C/CC/C(C)=C/Cc1cc(O)c2ccccc2c1O; InChIKey UFAXPZAZHZPELJ-ROTSUDQPSA-N

Synonyms: 2-[(2E,6E,10E,14E,18E)-3,7,11,15,19,23-hexamethyltetracosa-2,6,10,14,18,22-hexaen-1-yl]naphthalene-1,4-diol; 2-demethylmenaquinol-6; demethylmenaquinol-6

MetaCyc CPD-12116; ChEBI 84539

Formed in:
- H+ + all-trans-Hexaprenyl diphosphate + 1-4-Dihydroxy-2-naphthoate => CO2 + PPi + DMKH2-6 (rxn21344, EC 2.5.1.74)
- NADPH + H+ + DMK-6 <=> NADP + DMKH2-6 (rxn36796, EC 1.6.5.2)
- NADH + H+ + DMK-6 <=> NAD + DMKH2-6 (rxn36797, EC 1.6.5.2)
- H+ + all-trans-Hexaprenyl diphosphate + 1,4-Dihydroxy-6-naphthoate => CO2 + PPi + DMKH2-6 (rxn44169)
- H+ + 6-carboxydemethylmenaquinol-6 => CO2 + DMKH2-6 (rxn57053)
Consumed in:
- Acceptor + DMKH2-6 <=> DMK-6 + Donor-H2 (rxn21449)
- S-Adenosyl-L-methionine + DMKH2-6 <=> S-Adenosyl-homocysteine + H+ + Menaquinol6 (rxn25456, EC 2.1.1.163)